U2AF2 (Homo sapiens): relations recorded in Comparative Toxicogenomics Database
This database curates links between chemicals and genes. Its gene-to-gene pairs are inferred by rule, often only because both genes are linked to the same chemical, so the cited papers may not show a direct effect.

U2AF2 has its state changed by OGA.
U2AF2 is affected by 3',5'-cyclic UMP; 4,4'-sulfonyldiphenol [PMID 34186270]; Arsenic [PMID 25304211]; Bisphenol B [PMID 34186270]; CGP 52608 [PMID 28238834]; FR900359 [PMID 37730182]; Resveratrol [PMID 23557933]; benzatropine [PMID 34122009]; benzo[a]pyrene [PMID 17879257, 22228805, 24464499]; bisphenol A [PMID 34186270]; bortezomib [PMID 20977926]; butanal [PMID 26079696]; caffeine [PMID 35688186]; cobalt dichloride [PMID 19376846]; enzyme inhibitor [PMID 23301498]; ivermectin [PMID 32959892]; ozone [PMID 35430440]; quercitrin [PMID 25193878]; ribonucleotide; sodium arsenite [PMID 34032870]; trichostatin A [PMID 28542535]; valproic acid [PMID 25979313]; vorinostat [PMID 22083351].
U2AF2 is in a complex with RORA.